# References for The Ignicoccus Outer Membrane α-helical Porin (I-OMP) Family (TC 1.A.63)

Burghardt, T., D.J. Näther, B. Junglas, H. Huber, and R. Rachel. (2007). The dominating outer membrane protein of the hyperthermophilic Archaeum Ignicoccus hospitalis: a novel pore-forming complex. Mol. Microbiol. 63: 166-176.